Urea degradation in Burkholderia mallei (strain SAVP1)

Class: Nitrogen metabolism

Sub-pathway: CO(2) and NH(3) from urea (urease route)
Step 1 of 1: Urease subunit gamma, gene ureA (BMASAVP1_A0725), UniProt A1V1G8, EC 3.5.1.5
  urea + 2 H2O + H(+) = hydrogencarbonate + 2 NH4(+) [RHEA:20557]
  Location: Cytoplasm
  Evidence for the pathway: by sequence model
Step 1 of 1: Urease subunit beta, gene ureB (BMASAVP1_A0724), UniProt A1V1G7, EC 3.5.1.5
  urea + 2 H2O + H(+) = hydrogencarbonate + 2 NH4(+) [RHEA:20557]
  Location: Cytoplasm
  Evidence for the pathway: by sequence model
Step 1 of 1: Urease subunit alpha, gene ureC (BMASAVP1_A0723), UniProt A1V1G6, EC 3.5.1.5
  urea + 2 H2O + H(+) = hydrogencarbonate + 2 NH4(+) [RHEA:20557]
  Cofactors: Ni cation
  Location: Cytoplasm
  Evidence for the pathway: by sequence model
